5-phospho-alpha-D-ribose 1-diphosphate biosynthesis in Lactiplantibacillus plantarum (strain ATCC BAA-793 / NCIMB 8826 / WCFS1) (Lactobacillus plantarum)

Class: Metabolic intermediate biosynthesis

Sub-pathway: 5-phospho-alpha-D-ribose 1-diphosphate from D-ribose 5-phosphate (route I)
Step 1 of 1: Ribose-phosphate pyrophosphokinase 1, gene prs1 (lp_0471), UniProt Q88Z84, EC 2.7.6.1
  D-ribose 5-phosphate + ATP = 5-phospho-alpha-D-ribose 1-diphosphate + AMP + H(+) [RHEA:15609]
  Cofactors: Mg(2+)
  Location: Cytoplasm
  Function: Involved in the biosynthesis of the central metabolite phospho-alpha-D-ribosyl-1-pyrophosphate (PRPP) via the transfer of pyrophosphoryl group from ATP to 1-hydroxyl of ribose-5-phosphate (Rib-5-P).
  Evidence for the pathway: by sequence model
Step 1 of 1: Putative ribose-phosphate pyrophosphokinase 2, gene prs2 (lp_2166), UniProt Q88VA5, EC 2.7.6.1
  D-ribose 5-phosphate + ATP = 5-phospho-alpha-D-ribose 1-diphosphate + AMP + H(+) [RHEA:15609]
  Cofactors: Mg(2+)
  Location: Cytoplasm
  Evidence for the pathway: by sequence model
